Atp6v1e1 (MGI:MGI:894326)
Organism: Mus musculus
Type: Gene Ontology causal activity model

Annotated activities:
- Atp6v1e1 acts causally upstream of or within proton transmembrane transport [PMID 11872743]
- Atp6v1e1 has protein binding; input Rabl2; occurs in testis [PMID 23055941]
- Atp6v1e1 has proton-transporting ATPase activity, rotational mechanism [PMID 11872743]
Other statements:
- Atp6v1e1 (located in apical plasma membrane (part of epithelial cell; part of medullary collecting duct)) [PMID 11423561]
- Atp6v1e1 (located in cytoplasm) [PMID 11872743]
- Atp6v1e1 (located in mitochondrion (part of brain)) [PMID 14651853]
- Atp6v1e1 (located in mitochondrion (part of heart)) [PMID 14651853]
- Atp6v1e1 (located in mitochondrion (part of liver)) [PMID 14651853]
- Atp6v1e1 (located in mitochondrion (part of metanephros)) [PMID 14651853]